USP12: pathway-derived functional interactions
Reactome functional interaction network. Organism: Homo sapiens.

- USP12 is functionally linked, without direction, to [same complex] AR, WDR20, WDR48.